An enzyme

[Reaction]
(hydroxyamino)benzene = 2-aminophenol

[Reactions in KEGG]
2-Aminophenol <=> Hydroxylaminobenzene (R05383)

[Substrates]
(hydroxyamino)benzene

[Products]
2-aminophenol

[Pathways]
Aminobenzoate degradation (map00627)
Microbial metabolism in diverse environments (map01120)

Name of this enzyme: (hydroxyamino)benzene mutase
EC 5.4.4.1
Class: Isomerases > Intramolecular transferases > Transferring hydroxy groups
Systematic name: (hydroxyamino)benzene hydroxymutase
Also called: HAB mutase; hydroxylaminobenzene hydroxymutase; hydroxylaminobenzene mutase

[Orthologs]
(hydroxyamino)benzene mutase (hab, K01865)

[History]
EC 5.4.4.1 created 2003

[References]
He Z et al. Characterization of hydroxylaminobenzene mutase from pNBZ139 cloned from Pseudomonas pseudoalcaligenes JS45. A highly associated SDS-stable enzyme catalyzing an intramolecular transfer of hydroxy groups. Eur J Biochem 267:1110-6 (2000) PMID:10672020
Davis JK et al. Sequence analysis and initial characterization of two isozymes of hydroxylaminobenzene mutase from Pseudomonas pseudoalcaligenes JS45. Appl Environ Microbiol 66:2965-71 (2000) PMID:10877793
